# hsa-miR-5003-5p

Organism: Mus musculus
Source: miRTarBase
Content: experimentally tested microRNA to target interactions; genes are those of the organism named

Weak evidence from HITS-CLIP聽, PMID 24038734 (2):
- Clasp1 (CLIP associating protein 1)
- Thbs1 (thrombospondin 1)
